Organism: Homo sapiens
Source: PhosphoSitePlus regulatory sites

Modified sites with a known effect (1):
- T464 phosphorylation: DLPLPSNtPTFSIKT | function: protein stabilization; molecular association, regulation; ubiquitination | process: cell cycle regulation; cell differentiation, induced | protein binding: 14-3-3 epsilon (induced); FBXO11 (disrupted); 14-3-3 gamma (induced) | note: prevention from polyubiquitination; inhibits ubiquitination | PMID 23478441; 25154416

Protein: DTL (denticleless E3 ubiquitin protein ligase adapter)
Protein type: Adaptor/scaffold; DNA repair, damage; DNA replication; UBIQUITIN LIGASE; Ubiquitin conjugating system; Ubiquitin ligase
UniProt: Q9NZJ0
